# (GlcNAc)1 (Man)5
KEGG glycan G00300

Properties:
* Mass: 1031.9
* Composition: (GlcNAc)1 (Man)5

Cross-references:
* CCSD
* :
* 1215
* 2733
* 2737
* 2738
* 2739
* 3815
* 4286
* 4287
* 4288
* 4291
* 4323
* 4837
* 5897
* 6544
* 6548
* 8658
* 10186
* 10997
* 11153
* 11773
* 12120
* 12891
* 13243
* 13850
* 14206
* 14343
* 16381
* 16532
* 17962
* 19021
* 19849
* 20422
* 20901
* 20921
* 21493
* 21986
* 24128
* 24638
* 24847
* 24904
* 25048
* 27241
* 28996
* 29123
* 29753
* 31700
* 32567
* 32829
* 33574
* 33696
* 37410
* 37931
* 37984
* 38457
* 38664
* 39308
* 41784
* 47116
* 47117
* GlyTouCan:
* G51795VM
* JCGGDB:
* JCGG-STR007991

References:
* Spellman MW et al. Carbohydrate structures of human tissue plasminogen activator expressed in Chinese hamster ovary cells. J Biol Chem 264:14100-11 (1989) PMID:2503511
